Possible Homo sapiens genes, matched automatically to the figure's text: PTEN, MGMT, IDH1, IDH2

Caption: The deregulation of receptor tyrosine kinase pathways leads to aberrant intracellular signaling, including the PI3K pathway, that, among other effects, induces the transcription of genes responsible for sustaining several cancer hallmarks (e.g., HOX genes). Loss of PTEN function by mutation or loss of heterozygosity has been correlated with poor glioblastoma multiforme (GBM) patient survival. MGMT expression and promoter methylation levels are markers of GBM patient prognosis. Mut IDH1R132H and IDH2R172K enzymes are able to convert α-KG into 2-HG, and GBM patients with tumors presenting IDH mutations have longer survival. Deregulation of several miRNAs has been implicated in both the initiation and progression of GBM, and many have been reported to present prognostic value. YKL-40 is produced by GBM cells and released into the serum, where its levels are predictive of an aggressive phenotype and associated with poor overall patient survival. Mut H3F3AK27M is highly specific to pediatric GBM, and associates with worse prognosis in these patients. Green and orange boxes indicate loss or increased function, respectively. Blue boxes indicate mut IDHs and H3F3A.2-HG: 2-Hydroxyglutarate; α-KG: α-ketoglutarate; Mut: Mutant; RTK: Receptor tyrosine kinase.
Paper: Molecular prognostic factors in glioblastoma: state of the art and future challenges. Ana Xavier-Magalhães, et al. CNS Oncol. 2013 Nov;2(6):495-510. PMC6136097, F1
Pathway figure: Current putative prognostic biomarkers in glioblastoma
